Regulon: LexA regulon
Species: Microcystis aeruginosa NIES-843
Database: RegPrecise 3
Biological process: SOS response
Effector: DNA damage
Regulator family: LexA
Regulator locus tag: MAE_38110
Regulog: LexA - Cyanobacteria
Regulator type: Transcription factor
Regulation mode: repressor
Size: 2 genes in 2 operons
Method: comparative genomics reconstruction; positions are relative to the first gene's start codon

Regulated operons:
- ssb. Site: CATACTATTGTACT at -33 (score 4.3). Genes: ssb (MAE_39060): single-stranded DNA-binding protein.
- recA. Site: CATACTGCTGTACT at -40 (score 4.6). Genes: recA (MAE_16070): Recombinase A.
